MNXR169204: reaction in the MetaNetX namespace

Reaction: GDP + a neolactoside IV(3)-alpha-Gal,III(3)-alpha-Fuc-nLc4Cer + H(+) = GDP-beta-L-fucose + alpha-D-galactosyl-(1->3)-beta-D-galactosyl-(1->4)-N-acetyl-beta-D-glucosaminyl-(1->3)-beta-D-galactosyl-(1->4)-beta-D-glucosyl-(1<->1')-ceramide
Mass and charge balanced.
Compounds:
- GDP (MNXM1103285; chebi:58189), C10H12N5O11P2, charge -3, SMILES NC1=NC2=C(N=CN2[C@@H]2O[C@H](COP(=O)([O-])OP(=O)([O-])[O-])[C@@H](O)[C@H]2O)C(=O)N1
- a neolactoside IV(3)-alpha-Gal,III(3)-alpha-Fuc-nLc4Cer (MNXM163274; chebi:90381), C42H70N2O32*2, charge 0, SMILES [*]C(=O)N[C@@H](CO[C@@H]1O[C@H](CO)[C@@H](O[C@@H]2O[C@H](CO)[C@H](O)[C@H](O[C@@H]3O[C@H](CO)[C@@H](O[C@@H]4O[C@H](CO)[C@H](O)[C@H](O[C@H]5O[C@H](CO)[C@H](O)[C@H](O)[C@H]5O)[C@H]4O)[C@H](O[C@@H]4O[C@@H](C)[C@@H](O)[C@@H](O)[C@@H]4O)[C@H]3NC(C)=O)[C@H]2O)[C@H](O)[C@H]1O)[C@@H]([*])O
- H(+) (MNXM1; mnx:PROTON), H, charge 1, SMILES [H+]
- GDP-beta-L-fucose (MNXM1364176; chebi:57273), C16H23N5O15P2, charge -2, SMILES C[C@@H]1O[C@H](OP(=O)([O-])OP(=O)([O-])OC[C@H]2O[C@@H](N3C=NC4=C3N=C(N)NC4=O)[C@H](O)[C@@H]2O)[C@@H](O)[C@H](O)[C@@H]1O
- alpha-D-galactosyl-(1->3)-beta-D-galactosyl-(1->4)-N-acetyl-beta-D-glucosaminyl-(1->3)-beta-D-galactosyl-(1->4)-beta-D-glucosyl-(1<->1')-ceramide (MNXM163275; chebi:90380), C36H60N2O28*2, charge 0, SMILES [*]C(=O)N[C@@H](CO[C@@H]1O[C@H](CO)[C@@H](O[C@@H]2O[C@H](CO)[C@H](O)[C@H](O[C@@H]3O[C@H](CO)[C@@H](O[C@@H]4O[C@H](CO)[C@H](O)[C@H](O[C@H]5O[C@H](CO)[C@H](O)[C@H](O)[C@H]5O)[C@H]4O)[C@H](O)[C@H]3NC(C)=O)[C@H]2O)[C@H](O)[C@H]1O)[C@@H]([*])O

The same reaction in each source database:
- Rhea 48380: alpha-D-galactosyl-(1->3)-beta-D-galactosyl-(1->4)-N-acetyl-beta-D-glucosaminyl-(1->3)-beta-D-galactosyl-(1->4)-beta-D-glucosyl-(1<->1')-ceramide + GDP-beta-L-fucose = a neolactoside IV(3)-alpha-Gal,III(3)-alpha-Fuc-nLc4Cer + GDP + H(+)
